oleate biosynthesis
Organism: Saccharomyces cerevisiae S288C
Type: Gene Ontology causal activity model
Gene products: OLE1, TES1

Activities:
1. stearoyl-CoA 9-desaturase activity, enabled by OLE1 [automatically integrated combinatorial: GO_REF:0000123]
   hydron + dioxygen + stearoyl-CoA(4-) + ferrocytochrome b5 => water + oleoyl-CoA(4-) + ferricytochrome b5 [GO_REF:0000123]
   occurs in: cytosol [GO_REF:0000123]
   part of: unsaturated fatty acid biosynthetic process [GO_REF:0000123]
   provides input for step 2 (TES1 long-chain fatty acyl-CoA hydrolase activity) [automatically integrated combinatorial: GO_REF:0000123]

2. long-chain fatty acyl-CoA hydrolase activity, enabled by TES1 [direct assay: PMID 10092594]
   water + oleoyl-CoA(4-) => hydron + oleate + coenzyme A(4-) [GO_REF:0000123]
   occurs in: cytosol [GO_REF:0000123]
   part of: unsaturated fatty acid biosynthetic process [GO_REF:0000123]